Curated chemical-gene interactions, Comparative Toxicogenomics Database
Organism: Rattus norvegicus

The compound results in increased expression of mRNA:
- Ccnb1, Ccnd1, Cdk1, Cdkn3, Kif11, Mir200a, Mir200b, Mir28, Mir34a, Mir429, Mir505, Nupr1, Stmn1, Top2a, Tp53inp1, Wee1 (PMID 22584684)

The compound results in decreased expression of mRNA:
- C6, Mir193a, Mir203, Mir20a, Mir497, Mir96, Nampt (PMID 22584684)

Interactions in context:
- [Diethylnitrosamine co-treated with the compound] results in decreased expression of GJB1 protein (PMID 1973356)
- [Ethylnitrosourea co-treated with the compound] results in decreased expression of GJB1 protein (PMID 1973356)

Compound: chlorendic acid (MeSH C035377)
